P130cas-FAK interaction is essential for YAP-mediated radioresistance of non-small cell lung cancer
P130cas-FAK interaction is essential for YAP-mediated radioresistance of non-small cell lung cancer. Jingduo Li, et al. Cell Death Dis. 2022 Sep;13(9):783. PMC9464229, F7

Pathway diagram for P130cas functional activity interaction with FAK and YAP after irradiation in lung cancer cells.

Candidate Homo sapiens genes, from OCR of the figure and alias matching: BCAR1, PTK2, YAP1, TEAD4, CCN2, CCN1
